Non-specific ribonucleoside hydrolase rihC (rihC, b0030, UniProt P22564); also called Purine/pyrimidine ribonucleoside hydrolase

Organism: Escherichia coli K-12 MG1655
EC: 3.2.-.-
Location: Cytoplasmic
General function: Involved in hydrolase activity, hydrolyzing N-glycosyl compounds
Specific function: Hydrolyzes both purine and pyrimidine ribonucleosides with a broad-substrate specificity with decreasing activity in the order uridine, xanthosine, inosine, adenosine, cytidine, guanosine

Reactions:
Cytidine + Water => Cytosine + Ribose (R02137; PMID 21988831)
Water + Uridine => Ribose + Uracil (PMID 21988831)
Adenosine + Water => Adenine + Ribose (R01245; PMID 21988831)
Water + Inosine => Hypoxanthine + Ribose (R01770; PMID 21988831)
Water + Xanthosine => Ribose + Xanthine (PMID 21988831)
Adenosine + Water => D-ribose + Adenine
Inosine + Water => D-ribose + Hypoxanthine
Cytidine + Water => D-ribose + Cytosine
Xanthosine + Water => D-ribose + Xanthine
Uridine + Water => D-ribose + Uracil

Metabolites:
Adenine; Adenosine; Cytidine; Cytosine; Hypoxanthine; Inosine; Ribose; Uracil; Uridine; Water; Xanthine; Xanthosine

Gene Ontology:
Function: catalytic activity; hydrolase activity; hydrolase activity, acting on glycosyl bonds; hydrolase activity, hydrolyzing N-glycosyl compounds

References:
PMID 9278503, PMID 2011499, PMID 16738553, PMID 11027694, PMID 1630901